alpha-glycerophosphoric acid
Homo sapiens, Comparative Toxicogenomics Database, MeSH C029620

Interactions in context:
- APP protein mutant form results in decreased abundance of alpha-glycerophosphoric acid (PMID 39172838)
- PF-06840003 inhibits the reaction [APP protein mutant form results in decreased abundance of alpha-glycerophosphoric acid] (PMID 39172838)
- MAPT protein mutant form results in decreased abundance of alpha-glycerophosphoric acid (PMID 39172838)
- PF-06840003 inhibits the reaction [MAPT protein mutant form results in decreased abundance of alpha-glycerophosphoric acid] (PMID 39172838)
- [SAG compound co-treated with 2,4-di-tert-butylphenol co-treated with Fibroblast Growth Factor 2 co-treated with Ascorbic Acid co-treated with alpha-glycerophosphoric acid co-treated with Dexamethasone] results in decreased expression of RUNX2 mRNA (PMID 36682590)
- [SAG compound co-treated with 2,4-di-tert-butylphenol co-treated with Fibroblast Growth Factor 2 co-treated with Ascorbic Acid co-treated with alpha-glycerophosphoric acid co-treated with Dexamethasone] results in decreased expression of SP7 mRNA (PMID 36682590)
- [SAG compound co-treated with 2,4-di-tert-butylphenol co-treated with Fibroblast Growth Factor 2 co-treated with Ascorbic Acid co-treated with alpha-glycerophosphoric acid co-treated with Dexamethasone] results in increased expression of SPP1 mRNA (PMID 36682590)

Effects on cell and tissue processes:
- [[Melatonin co-treated with ortho-topolin riboside] affects carbohydrate metabolic process] which results in decreased abundance of alpha-glycerophosphoric acid, in A549 Cells (PMID 38325522)
- [ortho-topolin riboside affects carbohydrate metabolic process] which results in increased abundance of alpha-glycerophosphoric acid, in A549 Cells (PMID 35066937)
- [ortho-topolin riboside affects carbohydrate metabolic process] which results in increased abundance of alpha-glycerophosphoric acid, in Lung, Cell Line, Tumor (PMID 35066937)
- [ortho-topolin riboside affects carbohydrate metabolic process] which results in increased abundance of alpha-glycerophosphoric acid, in Lung, Cell Line (PMID 35066937)
- [Ribavirin affects carbohydrate metabolic process] which results in increased abundance of alpha-glycerophosphoric acid, in Lung, Cell Line, Tumor (PMID 36529159)
- [[Plasticizers co-treated with Cosmetics co-treated with Flame Retardants co-treated with perfluorooctanoic acid co-treated with Phytoestrogens] affects glycerol-3-phosphate biosynthetic process] which affects the abundance of alpha-glycerophosphoric acid, in MCF-7 Cells (PMID 33325755)
- [shuanghuang shengbai affects phospholipid metabolic process] which affects the abundance of alpha-glycerophosphoric acid, in Lung, Cell Line, Tumor (PMID 36933457)
- [Ceramides affects regulation of glycolytic process] which results in decreased abundance of alpha-glycerophosphoric acid, in HL-60 Cells (PMID 9727944)
- [geranylgeraniol affects regulation of glycolytic process] which results in increased abundance of alpha-glycerophosphoric acid, in HL-60 Cells (PMID 9727944)
